Protein: Panx1 (pannexin 1)
Species: Mus musculus
Database: PhosphoSitePlus regulatory sites
Protein type: Cell adhesion; Membrane protein, integral; Membrane protein, multi-pass
UniProt: Q9JIP4

Modified sites with a known effect (1):
- S205 phosphorylation: YLKTKKNsSHLIMKY | domain Innexin | function: activity, induced | PMID 34283971
